bucillamine
Homo sapiens, Comparative Toxicogenomics Database, MeSH C026535

Interactions in context:
- bucillamine inhibits the reaction [chlorobenzene results in increased secretion of CCL2 protein] (PMID 19800902)
- bucillamine inhibits the reaction [chlorobenzene results in increased expression of GSTP1 protein] (PMID 19800902)
- bucillamine inhibits the reaction [chlorobenzene results in increased expression of HMOX1 protein] (PMID 19800902)
- bucillamine inhibits the reaction [chlorobenzene results in increased expression of SOD1 protein] (PMID 19800902)
